Pathway figure: Insulin and insulin resistance in androgen excess disorders
Paper: Role of insulin and insulin resistance in androgen excess disorders. Kursad Unluhizarci, et al. World J Diabetes. 2021 May 15;12(5):616-629. PMC8107978, F2

Caption: A brief scheme of the insulin signaling pathway in the presence of insulin resistance. Not all insulin signaling pathways are equally affected, and selective insulin resistance is observed. (Partial) resistance in the phosphatidylinositol-3-kinase/serine/threonine-specific protein kinase B pathway results in decreased glucose uptake mediated by insufficient translocation of glucose transporter 4 and decreased inhibition of lipolysis and gluconeogenesis. Additionally, deficient activation of endothelial nitric oxide synthase is also observed. Insulin-resistance-associated hyperinsulinemia promotes anabolic cell activities via the mitogen-activated protein kinase (MEK)/extracellular signal-related kinase (ERK) pathway and via mechanistic target of rapamycin complex 1. In addition to the anabolic actions of signaling via the MEK/ERK pathway, there is also enhanced expression of plasminogen 1 and endothelin 1. The inhibition of nuclear factor 2 compromises cell defense mechanisms against radical stress. Dotted lines represent inhibition, and solid lines represent stimulation/activation. IRS: Insulin receptor substrate; SHC: Src homology 2 domain-containing transforming proteins; MEK: Mitogen-activated protein kinase; ERK: Extracellular signal-related kinase; PI3K: Phosphatidylinositol-3-kinase; AKT: Serine/threonine-specific protein kinase B; mTORC: Mechanistic target of rapamycin complex 1; GLUT4: Glucose transporter 4; ET-1: Endothelin 1; eNOS: endothelial nitric oxide synthase; PAI: Plasminogen activator.
